RCHY1: innate immunity interactions
Curated in InnateDB. Organism: Homo sapiens.

AIG1 interacts with RCHY1 (physical association). coimmunoprecipitation, epithelial cell, embryonic kidney cell line, PMID 21988832; affinity chromatography technology, PMID 21988832
ARF4 interacts with RCHY1 (physical association). pull down, epithelial cell, embryonic kidney cell line, PMID 21988832; affinity chromatography technology, PMID 21988832
C19orf80 interacts with RCHY1 (physical association). coimmunoprecipitation, epithelial cell, embryonic kidney cell line, PMID 21988832
HRG interacts with RCHY1 (physical association). coimmunoprecipitation, epithelial cell, embryonic kidney cell line, PMID 21988832
NKD2 interacts with RCHY1 (physical association). coimmunoprecipitation, epithelial cell, embryonic kidney cell line, PMID 21988832; affinity chromatography technology, PMID 21988832
NLK interacts with RCHY1 (physical association). pull down, epithelial cell, embryonic kidney cell line, PMID 21988832; coimmunoprecipitation, epithelial cell, embryonic kidney cell line, PMID 21988832